Curated chemical-gene interactions, Comparative Toxicogenomics Database
Organism: Homo sapiens

The compound results in increased expression of mRNA:
- BMP6, CXCL8, EREG, IL24, MET, PID1, SLC7A11, SLPI (PMID 32816093)

Interactions in context:
- NAT1 protein results in increased acetylation of the compound (PMID 15627487, 16003948)

Compound: Aminosalicylic Acid (MeSH D010131)
